SNW1: innate immunity interactions
Curated in InnateDB. Organism: Homo sapiens.

BMI1 interacts with SNW1 (physical association). coimmunoprecipitation, epithelial cell, prostate gland, PMID 24457600; affinity chromatography technology, PMID 24457600
SUZ12 interacts with SNW1 (physical association). anti bait coimmunoprecipitation, epithelial cell, prostate gland, PMID 24457600; affinity chromatography technology, PMID 24457600